Pathway figure: RIG-I Mediates Innate Immune Response in Mouse Neurons Following Japanese Encephalitis Virus Infection
Paper: RIG-I Mediates Innate Immune Response in Mouse Neurons Following Japanese Encephalitis Virus Infection. Arshed Nazmi, et al. PLoS One. 2011;6(6):e21761. PMC3128083, F9
Possible Homo sapiens genes, matched automatically to the figure's text: RIGI, FADD, TRAF6, TRAF2
Possible Mus musculus genes, matched automatically to the figure's text: Rigi, Fadd, Traf6, Traf2

Caption: Detection of viral ss/dsRNA by RIG-I activates a cascade of changes that leads to activation of P38MAPK and NFκB. As a result of such activation, proinflammatory cyto/chemokine gene transcription is enhanced in neurons that ultimately contribute to the inflammatory milieu in the brain, following JEV infection. Ablation of RIG-I using antisense morpholino oligonucleotide results in negative modulation of this pathway. ↑-upregulation; ↓-downregulation; ⊢ -ablation.
